Text mining of the figure suggests these Homo sapiens genes: BAK1, CERKL, STRADA, SERPINB6

Caption: The Activation and Signaling of FLS2/BAK1- and CERK1/LYK5-Mediated Plant PTI Are Modulated by the Interplay of Phosphorylation, Ubiquitination, and SUMOylation.(A) In the absence of PAMPs, the PRRs BAK1 and FLS2 as well as LYK5 and CERK1 are dissociated. BAK1, PUB12/13, the heterotrimeric G proteins, CPK28, and PUB25/26 form a complex. FLS2 is complexed with the deSUMOylating enzyme, Desi3a. The non-phosphorylated (non-activated) form of BIK1 associates with the BAK1 and FLS2 complex, respectively. PUB25/26 specifically ubiquitinates non-activated BIK1 and mediates its degradation but the G proteins inhibit the E3 activity of PUB25/26. The Desi3a interacts with FLS2 and inhibits its SUMOylation. In addition, PUB13 mediates the ubiquitination and degradation of another PRR, LYK5 and PUB22 form a dimer/oligomer and catalyze self-ubiquitination for degradation.(B) The presence of PAMP flg22 induces mutual phosphorylation and association of FLS2 and BAK1 as well as phosphorylation of PUB12/13 by BAK1 and their association. flg22 also induces phosphorylation of BIK1 by phosphorylated BAK1, which results in the activated form of BIK1 that is resistant to PUB25/26-mediated ubiquitination, and in turn phosphorylates BAK1 and FLS2 and dissociation of the activated BIK1 from the BAK1–FLS2 complex. The release of activated BIK1 from the BAK1–FLS2 complex triggers the downstream PTI signaling that culminates in PTI. The flg22 also induces (1) the degradation of Desi3a, which promotes the SUMOylation of FLS2 that is essential for activation of downstream immune signaling and (2) the release of the G proteins from the complex, and promotes the phosphorylation of PUB25/26 by CPK28, which increases the E3 ligase activity of PUB25/26 and speeds up the degradation of the non-activated BIK1. Meanwhile, the phosphorylated PUB12/13 ubiquitinates FLS2 for degradation to attenuate plant immune signaling. Upon challenge of chitin, CERK1 interacts with LYK5 but PUB13 dissociates from LYK5, which activates the chitin-induced immunity. CERK1 is suggested to be ubiquitinated by PUB12 for degradation. The presence of PAMPs activates the MAPK cascades including MPK3 as part of the immune signaling pathway. The activated MPK3 phosphorylates PUB22 to inhibit its oligomerization and autoubiquitination, which promotes the ubiquitination of the immune-essential component Exo70B2 by PUB22 for degradation.
Paper: Crosstalk between Ubiquitination and Other Post-translational Protein Modifications in Plant Immunity. Yi Zhang, et al. Plant Commun. 2020 Jul 13;1(4):100041. PMC7748009, F2
Pathway figure: Crosstalk between Ubiquitination and Other Post-translational Protein Modifications in Plant Immunity
